Eicosanoid metabolism via lipoxygenases (LOX)
Mus musculus pathway, WikiPathways WP4348
Classified as: lipoxygenase mediated pathway of arachidonic acid metabolism; eicosanoid metabolic pathway

This pathway is inspired by the Lipidmaps>Eicosanoids Pathway expended pathway display.
Eicosanoids are a large group of compounds metabolised from arachidonic acid (AA), either via cyclooxygenases (COX) WP4347, lipooxygenases(LOX) WP4348, or cytochrome P450 monooxygenases (CYP) WP4349.
This pathway visualises the second route, via LOX.

Interactions (the order is not curated; it follows the arrows of the diagram):
1. Arachidonic acid is converted to 5S-HpETE (catalysed by Alox5; Rhea 17486)
2. Arachidonic acid is converted to 12S-HpETE (catalysed by Alox12; Rhea 10429)
3. Arachidonic acid is converted to 8-HpETE (catalysed by Alox5; Rhea 38676)
4. Arachidonic acid is converted to 15S-HpETE (catalysed by Alox15; Rhea 16870; EC:1.13.11.33)
5. Arachidonic acid is converted to LTA4 (catalysed by Alox5; dashed line; Rhea 32308; EC:1.13.11.34)
6. 5S-HpETE is converted to 5S-HETE (catalysed by (Mgst2, Mgst3); Rhea 48621)
7. 5S-HETE is converted to 5-oxoETE (catalysed by 5-HEDH)
8. 12S-HpETE is converted to HXA3 (catalysed by Alox15; Rhea 50217)
9. 12S-HpETE is converted to HXB3
10. 12S-HpETE is converted to 12S-HETE (catalysed by (Gpx4, Gpx1); Rhea 50709; EC:1.11.1.9)
11. HXA3 is converted to Trioxilin A3 (catalysed by Ephx2; Rhea 50897)
12. HXB3 is converted to Trioxilin B3 (catalysed by Ephx2; Rhea 50901)
13. 12S-HETE is converted to 12-oxoETE (catalysed by 12-HEDH)
14. 8-HpETE leads to 8S-HETE
15. 5S-HpETE is converted to LTA4 (catalysed by Alox5; Rhea 17962)
16. LTA4 catalyses LXB4 (catalysed by Alox12; Rhea 22325; EC:3.3.2.6)
17. LTA4 leads to 6-trans-12-epi-delta-LTB4 (catalysed by Non-enzymatic; PMID 6321468)
18. LTA4 leads to 6-trans-delta-LTB4 (catalysed by Non-enzymatic; PMID 6321468)
19. LTA4 leads to 12-epi-LTB4 (catalysed by Non-enzymatic)
20. LTA4 is converted to LTB4 (catalysed by Lta4h; Rhea 22325; EC:3.3.2.6)
21. LTA4 is converted to LTC4 (catalysed by Ltc4s; Rhea 17619)
22. LTB4 is converted to 12-oxo-LTB4 (catalysed by (Ptgr1, Ptgr2); Rhea 50609; EC:1.3.1.48)
23. LTB4 is converted to 20-hydroxy-LTB4 (catalysed by (Cyp4a10, Cyp4a12a, Cyp4a12b, Cyp4f14, Cyp4f18); Rhea 22177; EC:1.14.14.94)
24. 20-hydroxy-LTB4 is converted to 20-oxo-leukotriene B4 (catalysed by Cyp4f3 (Cyp4f18); Rhea 48669)
25. 20-oxo-leukotriene B4 is converted to 20-carboxy-LTB4 (catalysed by Cyp4f3 (Cyp4f18); Rhea 48673)
26. 20-carboxy-LTB4 is converted to 18-carboxy- dinor-LTB4 (catalysed by (Acox1, Acox2, Acox3, Ehhadh, Acaa1a); dashed line)
27. LTC4 is converted to 11-trans-LTC4
28. LTC4 is converted to LTD4 (catalysed by Ggt1; Rhea 31564; EC:3.4.19.14)
29. LTD4 is converted to 11-trans-LTD4
30. LTD4 is converted to LTE4 (catalysed by (Dpep1, Dpep2); Rhea 48617)
31. LTE4 is converted to 11-trans-LTE4
32. 15S-HpETE is converted to 15S-HETE (Rhea 48857)
33. 15S-HpETE is converted to 5,6-Ep-15S-HETE (catalysed by Alox5)
34. 15S-HpETE is converted to EXA4 (catalysed by Alox15; Rhea 50141; EC:1.13.11.33)
35. 15S-HETE is converted to 15-oxoETE (catalysed by Hpgd; Rhea 23261; EC:1.1.1.232)
36. 5,6-Ep-15S-HETE is converted to LXA4
37. LXA4 is converted to 15-oxo-LXA4 (catalysed by Hpgd; Rhea 41573)
38. 15-oxo-LXA4 is converted to 13,14-dihydro- 15-oxo-LXA4 (catalysed by (Ptgr1, Ptgr2); Rhea 41593)
39. EXA4 is converted to EXC4 (catalysed by Ltc4s)
40. EXC4 is converted to EXD4 (catalysed by Ggt1)
41. EXD4 is converted to EXE4 (catalysed by (Dpep1, Dpep2))

Also drawn, without a connecting line: Ggt5

Genes and proteins (27): Cyp4a10, Lta4h, Mgst2, Gpx4, Cyp4f18, Gpx1, Alox5, Mgst3, Alox15, Hpgd, Ephx2, Ltc4s, Cyp4a12a, Cyp4a12b, Cyp4f14, Acox1, Acox2, Acox3, Ehhadh, Acaa1a, Ggt1, Ggt5, Dpep1, Dpep2, Alox12, Ptgr1, Ptgr2

Metabolites: EXA4 (LIPID MAPS LMFA03020037), LTA4 (LIPID MAPS LMFA03020023), 5,6-Ep-15S-HETE (LIPID MAPS LMFA03060075), 20-oxo-leukotriene B4 (LIPID MAPS LMFA03020064), Arachidonic acid (LIPID MAPS LMFA01030001), 15S-HpETE (LIPID MAPS LMFA03060014), 15S-HETE (LIPID MAPS LMFA03060001), 8-HpETE (LIPID MAPS LMFA03060073), 8S-HETE (LIPID MAPS LMFA03060006), 15-oxoETE (LIPID MAPS LMFA03060051), LXA4 (LIPID MAPS LMFA03040001), 12S-HpETE (LIPID MAPS LMFA03060013), 12S-HETE (LIPID MAPS LMFA03060007), 12-oxoETE (LIPID MAPS LMFA03060019), HXB3 (LIPID MAPS LMFA03090003), HXA3 (LIPID MAPS LMFA03090005), Trioxilin A3 (LIPID MAPS LMFA03090002), Trioxilin B3 (LIPID MAPS LMFA03090004), LXB4 (LIPID MAPS LMFA03040002), LTB4 (LIPID MAPS LMFA03020001), 12-epi-LTB4 (LIPID MAPS LMFA03020015), 6-trans-12-epi-delta-LTB4 (LIPID MAPS LMFA03020014), 6-trans-delta-LTB4 (LIPID MAPS LMFA03020013), LTC4 (LIPID MAPS LMFA03020003), LTD4 (LIPID MAPS LMFA03020006), LTE4 (LIPID MAPS LMFA03020002), EXC4 (LIPID MAPS LMFA03020031), EXD4 (LIPID MAPS LMFA03020032), EXE4 (LIPID MAPS LMFA03020033), 20-hydroxy-LTB4 (LIPID MAPS LMFA03020018), 20-carboxy-LTB4 (LIPID MAPS LMFA03020016), 18-carboxy- dinor-LTB4 (LIPID MAPS LMFA01170145), 11-trans-LTC4 (LIPID MAPS LMFA03020020), 11-trans-LTD4 (LIPID MAPS LMFA03020021), 11-trans-LTE4 (LIPID MAPS LMFA03020022), 5S-HpETE (LIPID MAPS LMFA03060012), 5S-HETE (LIPID MAPS LMFA03060084), 5-oxoETE (LIPID MAPS LMFA03060011), 15-oxo-LXA4 (LIPID MAPS LMFA03040009), 13,14-dihydro- 15-oxo-LXA4 (LIPID MAPS LMFA03040008), 12-oxo-LTB4 (LIPID MAPS LMFA03020024)

References:
- Buczynski MW et al. (2009) Thematic Review Series: Proteomics. An integrated omics analysis of eicosanoid biology. J Lipid Res. PMID 19244215
- Dennis EA et al. (2015) Eicosanoid storm in infection and inflammation. Nat Rev Immunol. PMID 26139350
- Moreno JJ (2009) New aspects of the role of hydroxyeicosatetraenoic acids in cell growth and cancer development. Biochem Pharmacol. PMID 18761324
- Lee TH et al. (1984) Characterization and biologic properties of 5,12-dihydroxy derivatives of eicosapentaenoic acid, including leukotriene B5 and the double lipoxygenase product. J Biol Chem. PMID 6321468